Pinocembrin 7-rhamnosylglucoside
KEGG compound C09828

[Properties]
* Formula: C27H32O13
* Exact mass: 564.1843
* Mol weight: 564.53

[Classification]
* Lipids > PK  Polyketides > PK12 Flavonoids > PK1214 Flavanones
* Phytochemical compounds > Flavonoids > Flavonoids > Flavanones
* Glycosides > O-glycosides > Flavonoid glycosides > Flavanones

[Cross-references]
* CAS: 13241-31-1
* PubChem: 12016
* ChEBI: 8222
* LIPIDMAPS: LMPK12140136
* KNApSAcK: C00000993
* J-GLOBAL: J2.771.215K
